[Citrate [pro-3S]-lyase] ligase (citC, b0618, UniProt P77390); also called Acetate:SH-citrate lyase ligase, Citrate lyase synthetase

Organism: Escherichia coli K-12 MG1655
EC: 6.2.1.22
General function: Involved in [citrate (pro-3S)-lyase] ligase activity
Specific function: Acetylation of prosthetic group (2-(5''-phosphoribosyl)- 3'-dephosphocoenzyme-A) of the gamma subunit of citrate lyase

Reactions:
Adenosine triphosphate + Acetic acid + Citrate (pro-3S)-lyase (thiol form) <=> Adenosine monophosphate + Pyrophosphate + Citrate (pro-3S)-lyase (acetyl form)
[a holo citrate lyase acyl-carrier protein] + Adenosine triphosphate + Acetic acid => Adenosine monophosphate + Pyrophosphate + an acetyl-[holo citrate lyase acyl-carrier protein]
Adenosine triphosphate + Acetic acid + [citrate (pro-3S)-lyase](thiol form) => Adenosine monophosphate + Pyrophosphate + [citrate (pro-3S)-lyase](acetyl form)

Metabolites:
2-5-Phosphoribosyl-3-dephospho-CoA; Acetic acid; Adenosine monophosphate; Adenosine triphosphate; Pyrophosphate

Gene Ontology:
Function: acetyltransferase activity; acid-thiol ligase activity; acyltransferase activity; catalytic activity; ligase activity; ligase activity, forming carbon-sulfur bonds; N-acetyltransferase activity; transferase activity; transferase activity, transferring acyl groups; transferase activity, transferring acyl groups other than amino-acyl groups; [citrate (pro-3S)-lyase] ligase activity
Process: biosynthetic process; metabolic process

References:
PMID 9278503, PMID 16738553, PMID 8905232